YNCD0008W (SGD:S000006649)
Organism: Saccharomyces cerevisiae S288C
Type: Gene Ontology causal activity model

Annotated activities:
- YNCD0008W acts in translational elongation [curator inference: PMID 9023104]
- YNCD0008W acts in regulation of translation in response to stress [direct assay: PMID 27609601]
- YNCD0008W has ribosome binding [direct assay: PMID 27609601]
- YNCD0008W has translation repressor activity [direct assay: PMID 27609601]
- YNCD0008W has triplet codon-amino acid adaptor activity [match to sequence model: PMID 9023104]
Other statements:
- YNCD0008W (located in cytosol) [curator inference: PMID 9023104]